Identification of Biochemical Network Modules Based on Shortest Retroactive Distances
Identification of Biochemical Network Modules Based on Shortest Retroactive Distances. Gautham Vivek Sridharan, et al. PLoS Comput Biol. 2011 Nov;7(11):e1002262. PMC3213171, Figure 1

Each reaction in the network was a priori assigned to one of 11 canonical signaling pathways as described in . The pathway assignments are indicated by the color of the reaction vertex in the network. (NA: not assigned; SGTP: small guanosine triphosphatase mediated signaling; PIP: phosphatidylinositol polyphosphate signaling; REC: recycling; ENDO: endocytosis; DEG: degradation; CELLC: cell cycle; MAPK: mitogen-activated protein kinase cascade; TRANS: transcription; CAS: Ca2+signaling; GPCR: G-protein coupled receptor mediated signaling; ERBB: erythroblastic leukemia viral oncogene homolog receptor signaling).
